Pathway figure: An integrative analysis of tissue-specific transcriptomic and metabolomic responses to short-term dietary methionine restriction in mice
Paper: An integrative analysis of tissue-specific transcriptomic and metabolomic responses to short-term dietary methionine restriction in mice. Sujoy Ghosh, et al. PLoS One. 2017;12(5):e0177513. PMC5433721, F6
Text mining of the figure suggests these Homo sapiens genes: NDUFA1, UQCRFS1, SDHA, NDUFA10, NDUFAB1, UQCRC2, NDUFB9, UQCR11, COX17, UCP1

Caption: The relationship between the 3 pathways are shown and genes/metabolites involved in each pathway are indicated either by their original names or by numeric and alphabetic proxies. Genes and metabolites that are significantly upregulated in MR IWAT compared to Control are shown in pink. The full names of all genes/metabolites, their fold-changes and estimates of statistical significance are detailed in .
